Bensulfuron methyl: biotransformation pathway (enviPath, Eawag-Soil (single-step))

Degradation of [14C]bensulfuron methyl was rapid; besides 14CO2, IN-R9419, IN-J0290, and IN-D1R84 were the only degradation products found at levels greater than 10% of the applied radioactivity. Degradates present between 5-10% AR were IN-N5297 and IN-F7880. IN-B6895 was identified as a minor degradate less than 2%. The formation of 14CO2, which accompanied the disappearance of bensulfuron methyl, IN-R9419, and the formation (and decline) of the other degradates was indicative that soil microbes played a significant part in the ultimate mineralisation of bensulfuron methyl. In other soil degradation studies, no 14CO2 was observed to form from [14C]bensulfuron methyl if soils were sterilised prior to treatment (Friedman, 1984; Yordy, 1987). The results obtained in this study indicate that bensulfuron methyl should readily degrade in a microbially viable soil, with eventual mineralisation to CO2.

Transformation steps:
1. COC1=NC(=NC(=C1)OC)NC(=O)NS(=O)(=O)CC2=C(C=CC=C2)C(=O)OC => COC1=CC(=NC(=N1)NC(=O)NS(=O)(=O)CC2=C(C=CC=C2)C(=O)OC)O
2. COC1=NC(=NC(=C1)OC)NC(=O)NS(=O)(=O)CC2=C(C=CC=C2)C(=O)OC => COC1=NC(=NC(=C1)OC)NC(=O)NS(=O)(=O)CC2=C(C=CC=C2)C(=O)O
3. COC1=NC(=NC(=C1)OC)NC(=O)NS(=O)(=O)CC2=C(C=CC=C2)C(=O)OC => COC1=NC(=NC(=C1)OC)N
4. COC(=O)C1=C(C=CC=C1)CS(=O)(=O)N => C1=CC2=C(C=C1)C(=O)NS(=O)(=O)C2
5. COC(=O)C1=C(C=CC=C1)CS(=O)(=O)N => C1=CC(=C(C=C1)C(=O)O)CS(=O)(=O)N
6. COC1=NC(=NC(=C1)OC)NC(=O)NS(=O)(=O)CC2=C(C=CC=C2)C(=O)O => C1=CC(=C(C=C1)C(=O)O)CS(=O)(=O)N